Kinase: Pdk2 (pyruvate dehydrogenase kinase, isoenzyme 2)
Species: Mus musculus
Database: PhosphoSitePlus kinase-substrate dataset
Notation: residue and position, then seven residues on each side, with modifiable residues in lower case

Substrates (1):
- Pdha1 (pyruvate dehydrogenase E1 alpha 1): S232 NRyGMGtsVERAAAS in E1_dh (in vivo, human kinase)
